Reaction: L-Glutamate + Leukotriene E4 <-> H2O + Leukotriene F4 (SABIO-RK)
Pathways: Arachidonic acid metabolism; Metabolic pathways
KEGG Reaction: R05207